# TGFBR1 reduced expression
KEGG variant 7046v1, Homo sapiens
Type: 
Gene: TGFBR1  transforming growth factor beta receptor 1

## Variations
* reduced expression

## Networks
* TGFB signaling (cancer) (nt06218)
* Gastric cancer (nt06261)

## Diseases
* Gastric cancer (H00018)

## References
* Stock M and Otto F. Gene deregulation in gastric cancer. Gene 360:1-19 (2005) doi:10.1016/j.gene.2005.06.026
* Kang SH et al. Transcriptional repression of the transforming growth factor-beta type I receptor gene by DNA methylation results in the development of TGF-beta resistance in human gastric cancer. Oncogene 18:7280-6 (1999) doi:10.1038/sj.onc.1203146
